iRM23NL: Genome-scale metabolic model of Rothia mucilaginosa DSM20746 (BioModels MODEL2310240001): Arginine biosynthesis
Organism: Rothia mucilaginosa ATCC 25296
10 reactions and 17 genes.

1. Acetylornithine deacetylase (ACODA), EC 3.5.1.14, 3.5.1.16
   N2-Acetyl-L-ornithine + H2O -> Acetate + Ornithine  (cytosol)
   Genes: argE [ROTMU0001_RS02580]
   Rhea 15941, 15942; KEGG R00669; MetaNetX MNXR95377

2. Ornithine transacetylase (ORNTAC), EC 2.3.1.35
   N2-Acetyl-L-ornithine + L-Glutamate <-> N-Acetyl-L-glutamate + Ornithine  (cytosol)
   Rhea 15349, 15350; KEGG R02282; MetaNetX MNXR102221

3. Acetylornithine transaminase (ACOTA), EC 2.6.1.11
   N2-Acetyl-L-ornithine + 2-Oxoglutarate <-> N-Acetyl-L-glutamate 5-semialdehyde + L-Glutamate  (cytosol)
   Genes: hemL [ROTMU0001_RS05355]
   Rhea 18049, 18050; KEGG R02283; MetaNetX MNXR95388

4. L-alanine transaminase (ALATA_L), EC 2.6.1.2
   2-Oxoglutarate + L-Alanine <-> L-Glutamate + Pyruvate  (cytosol)
   Genes: ROTMU0001_RS04980 or dapC [ROTMU0001_RS05175]
   Rhea 19453, 19454; KEGG R00258; MetaNetX MNXR95698

5. Aspartate transaminase (ASPTA), EC 2.6.1.1
   2-Oxoglutarate + L-Aspartate <-> L-Glutamate + Oxaloacetate  (cytosol)
   Genes: ROTMU0001_RS04385
   Rhea 21824, 21825; KEGG R00355; MetaNetX MNXR96079

6. Glutamine synthetase (GLNS), EC 6.3.1.2
   ATP + L-Glutamate + Ammonium -> ADP + L-Glutamine + H+ + Phosphate  (cytosol)
   Genes: glnA [ROTMU0001_RS01595] or glnA [ROTMU0001_RS05720]
   Rhea 16169, 16170; KEGG R00253; MetaNetX MNXR100024

7. Glutaminase (GLUN), EC 1.4.1.13, 1.4.7.1, 3.5.1.2, 3.5.1.38, 4.3.3.6, 6.3.4.2, 6.3.5.2, 6.3.5.4, 6.3.5.5
   L-Glutamine + H2O -> L-Glutamate + Ammonium  (cytosol)
   Genes: ROTMU0001_RS02005
   Rhea 15889, 15890; KEGG R00256; MetaNetX MNXR100030

8. Glutaminase (GLUNpp), EC 1.4.1.13, 1.4.7.1, 3.5.1.2, 3.5.1.38, 4.3.3.6, 6.3.4.2, 6.3.5.2, 6.3.5.4, 6.3.5.5
   L-Glutamine + H2O -> L-Glutamate + Ammonium  (periplasm)
   Genes: (gatB [ROTMU0001_RS06680] and gatA [ROTMU0001_RS06685] and gatC [ROTMU0001_RS06690]) or (pdxT [ROTMU0001_RS07720] and pdxS [ROTMU0001_RS07725]) or (carB [ROTMU0001_RS06135] and carA [ROTMU0001_RS06140]) or guaA [ROTMU0001_RS04880] or ROTMU0001_RS01250 or WP_044142247.1 or ROTMU0001_RS02005
   Rhea 15889, 15890; KEGG R00256; MetaNetX MNXR100030

9. N-acetyl-g-glutamyl-phosphate reductase (AGPR), EC 1.2.1.38
   N-Acetyl-L-glutamyl 5-phosphate + H+ + NADPH -> N-Acetyl-L-glutamate 5-semialdehyde + NADP+ + Phosphate  (cytosol)
   Rhea 21588, 21589; KEGG R03443; MetaNetX MNXR95530

10. Argininosuccinate lyase (ARGSL), EC 4.3.2.1
   N(omega)-(L-Arginino)succinate <-> L-Arginine + Fumarate  (cytosol)
   Rhea 24020, 24021; KEGG R01086; MetaNetX MNXR138059

Genes: argE, hemL, ROTMU0001_RS04980, dapC, ROTMU0001_RS04385, ROTMU0001_RS02005, gatB, gatA, gatC, pdxT, pdxS, carB, carA, guaA, ROTMU0001_RS01250, WP_044142247.1, glnA